Reaction: ATP + L-ddCMP <-> ADP + L-ddCDP (SABIO-RK)

Homo sapiens: UMP/CMP kinase (EC 2.7.4.14), CMPK1 (P30085). Source: Characterization of human UMP/CMP kinase and its phosphorylation of D- and L-form deoxycytidine analogue monophosphates (PMID 11912132).
  - L-ddCMP + ATP => ADP + L-ddCDP; rate law Michaelis-Menten; recombinant; pH 7.5, 37 °C; Km(L-ddCMP) 0.000697 ± 7.2e-05 M, concentration(ATP) 0.001 M, Vmax 0.0001045 ± 1.65e-05 mol s^-1 g^-1, concentration(L-ddCMP) 0 to 0.005 M